Acss2 (MGI:MGI:1890410)
Organism: Mus musculus
Type: Gene Ontology causal activity model

Annotated activities:
- Acss2 has acetyl-CoA synthetase activity [direct assay: PMID 11150295]
- Acss2 acts causally upstream of or within acetyl-CoA biosynthetic process [direct assay: PMID 11150295]
Other statements:
- Acss2 (located in cytoplasm) [direct assay: PMID 11150295]